A mathematical model (Chordata)


Species
- Osteoclast: symbol x1; initial 11
- Osteoblast: symbol x2; initial 212
- Steady state osteoclast: symbol x1_bar; initial 0
- Steady state osteoblast: symbol x2_bar; initial 0
- Bone mass: symbol z; initial 100
- Cells actively resorbing bone: symbol y1; initial 0
- Cells actively forming bone: symbol y2; initial 0

Reactions
1. Osteoclast production: (nothing) => Osteoclast
   modifier: Osteoblast (lowers the rate)
   rate = alpha1 * x1^g11 * x2^g21
   GO:0045672
2. Osteoclast removal: Osteoclast => (nothing)
   rate = beta1 * x1
   GO:0045671
3. Osteoblast production: (nothing) => Osteoblast
   modifier: Osteoclast (raises the rate)
   rate = alpha2 * x1^g12 * x2^g22
   GO:0045669
4. Osteoblast removal: Osteoblast => (nothing)
   rate = beta2 * x2
   GO:0045668
5. Bone resorption: Bone mass => (nothing)
   modifiers: Osteoclast, Steady state osteoclast
   rate = flag_resorption * k1 * (x1 - x1_bar)
   GO:0045453
6. Bone formation: (nothing) => Bone mass
   modifiers: Osteoblast, Steady state osteoblast
   rate = flag_formation * k2 * (x2 - x2_bar)
   GO:0001503

Rules and equations
- gamma = g12 * g21 - (1 - g11) * (1 - g22)
- x1_bar = (beta1 / alpha1)^((1 - g22) / gamma) * (beta2 / alpha2)^(g21 / gamma)
- x2_bar = (beta1 / alpha1)^(g12 / gamma) * (beta2 / alpha2)^((1 - g11) / gamma)

Parameters
alpha1 = 3; alpha2 = 4; beta1 = 0.2; beta2 = 0.02; g11 = 0.5; g21 = -0.5; g12 = 1; g22 = 0; k1 = 0.24; k2 = 0.0017; flag_resorption = 0; flag_formation = 0

Events
- event_0000001: when x1 > x1_bar, set flag_resorption = 1
- event_0000003: when x1 <= x1_bar, set flag_resorption = 0
- event_0000002: when x2 > x2_bar, set flag_formation = 1
- event_0000004: when x2 <= x2_bar, set flag_formation = 0

This is Komarova2003_BoneRemodeling (BioModels BIOMD0000000148).

Organism: Chordata
Publication: PMID 14499354
Annotated as: GO:0046850, DOID:11476, DOID:8398, DOID:5408

This a model from the article:
Mathematical model predicts a critical role for osteoclast autocrine regulation in the control of bone remodeling.
Komarova SV, Smith RJ, Dixon SJ, Sims SM, Wahl LM Bone2003 Aug;33(2):206-15 14499354,
Abstract:
Bone remodeling occurs asynchronously at multiple sites in the adult skeleton and involves resorption by osteoclasts, followed by formation of new bone by osteoblasts. Disruptions in bone remodeling contribute to the pathogenesis of disorderssuch as osteoporosis, osteoarthritis, and Paget's disease. Interactions among cells of osteoblast and osteoclast lineages are critical in the regulation of bone remodeling. We constructed a mathematical model of autocrine and paracrine interactions among osteoblasts and osteoclasts that allowed us to calculate cell population dynamics and changes in bone mass at a discrete site of bone remodeling. Themodel predicted different modes of dynamic behavior: a single remodeling cycle in response to an external stimulus, a series of internally regulated cycles of bone remodeling, or unstable behavior similar to pathological bone remodeling in Paget's disease. Parametric analysis demonstrated that the mode of dynamic behaviorin the system depends strongly on the regulation of osteoclasts by autocrine factors, such as transforming growth factor beta. Moreover, simulations demonstratedthat nonlinear dynamics of the system may explain the differing effects of immunosuppressants on bone remodeling in vitro and in vivo. In conclusion, the mathematical model revealed that interactions among osteoblasts and osteoclasts result in complex, nonlinear system behavior, which cannot be deduced from studies of each cell type alone. The model will be useful in future studies assessing the impact of cytokines, growth factors, and potential therapies on the overall process ofremodeling in normal bone and in pathological conditions such as osteoporosis and Paget's disease.
The model reproduces Fig 2A and Fig 2B of the paper. Note that the Y-axis scale is not right, the osteoblast steadystate is approximatley 212 and not 0 as depicted in the figure. Also, there is atypo in the equation for x2_bar which has been corrected here. Model successfully tested on MathSBML.